Relations of Homo sapiens CEP295 in Comparative Toxicogenomics Database, through Pathway Commons

CEP295 is affected by FR900359 [PMID 37730182]; Resveratrol [PMID 23557933]; aflatoxin M1 [PMID 30928695]; benzo[a]pyrene [PMID 27901495]; bisphenol A [PMID 31601247]; cisplatin [PMID 27392435]; dicrotophos [PMID 28302478]; doxorubicin [PMID 29803840]; fulvestrant [PMID 31601247]; irinotecan [PMID 18927307]; paracetamol [PMID 22230336, 33387578]; sunitinib [PMID 31533062]; valproic acid [PMID 23179753, 28001369]; zoledronic acid [PMID 20977926].